ITCH (Homo sapiens): relations recorded in INOH
The pairs below are inferred automatically from reactions and complexes. Any citations are for those, not for the pair itself. Where INOH names a whole class, such as kinases, every member is listed, tested or not.

ITCH changes the state of NOTCH1 [PMID 10353900, 10940313, 11818085, 12651094, 12682059, 14986688 and 2 more]; NOTCH2 [PMID 10353900, 10940313, 11818085, 12651094, 14986688]; NOTCH3 [PMID 10353900, 10940313, 11818085, 12651094, 14986688]; NOTCH4 [PMID 10353900, 10940313, 11818085, 12651094, 14986688].